Disease: Glycerol kinase deficiency
KEGG disease H02013
Category: Inherited metabolic disease

Glycerol kinase deficiency is an X-linked recessive disorder. There are two types, an isolated form and a complex form (chromosome Xp21 deletion syndrome). Isolated glycerol kinase deficiency results from mutations in GK gene. It has an inconstant phenotype, ranging from asymptomatic hyperglycerolemia to a severe metabolic disorder with growth and psychomotor retardation.

[Genes]
GK (glycerol kinase)

[Pathways]
Glycerolipid metabolism (hsa00561)
PPAR signaling pathway (hsa03320)

[Parent group]
Chromosome Xp21 deletion syndrome

[Classification]
Human diseases > Congenital disorders of metabolism > Congenital disorders of lipid/glycolipid metabolism
Human diseases in ICD-11 classification > 05 Endocrine, nutritional or metabolic diseases > Metabolic disorders > Inborn errors of metabolism > 5C51  Inborn errors of carbohydrate metabolism

[Cross-references]
ICD-11: 5C51.1
ICD-10: E74.8
MeSH: D000075262
OMIM: 307030

[References]
Sjarif DR et al. Isolated and contiguous glycerol kinase gene disorders: a review. J Inherit Metab Dis 23:529-47 (2000) doi:10.1023/A:1005660826652
Huq AH et al. X-linked glycerol kinase deficiency in the mouse leads to growth retardation, altered fat metabolism, autonomous glucocorticoid secretion and neonatal death. Hum Mol Genet 6:1803-9 (1997) PMID:9302256
Walker AP et al. Mutations and phenotype in isolated glycerol kinase deficiency. Am J Hum Genet 58:1205-11 (1996) PMID:8651297
Sjarif DR et al. Clinical heterogeneity and novel mutations in the glycerol kinase gene in three families with isolated glycerol kinase deficiency. J Med Genet 35:650-6 (1998) PMID:9719371
